Caption: Overview of the leukotriene pathway, demonstrating the key enzymes encoded by genes with variants associated with asthma, aspirin intolerant asthma, or the pharmacologic response to leukotriene modifier therapy. Highlighted boxes in red demonstrate known genetic associations. AERD = association with aspirin exacerbated respiratory disease, PG = pharmacogenetic association. (Modified from Drazen, et al, N Engl J Med, 1999)
Paper: Genetics and Pharmacogenetics of Leukotriene Pathway. Kelan G. Tantisira, et al. J Allergy Clin Immunol. ;124(3):422-427. PMC2794036, F1
Pathway figure: Overview of the leukotriene pathway, demonstrating the key enzymes encoded by genes with variants associated with asthma, aspirin intolerant asthma, or the pharmacologic response to leukotriene modifier therapy
